Lys-vasopressin
KEGG compound C07105
Also called: Lypressin; 8-L-Lysine vasopressin; LVP

Properties:
  Formula: C46H65N13O12S2
  Exact mass: 1055.4317
  Mol weight: 1056.22
  Sequence: Cys Tyr Phe Gln Asn Cys Pro Lys Gly-NH2 (Disulfide bridge: 1-6)
  Type: Peptide
  Organism: Sus scrofa [SSC:396995]

Classification:
  Bioactive peptides > Pituitary hormones > Posterior pituitary hormone

Comment:
  Same as: D00366

Cross-references:
  CAS: 50-57-7
  PubChem: 9316
  ChEBI: 6603
  J-GLOBAL: J1.024C
